HDAC11 (histone deacetylase 11)
Homo sapiens, TRRUST v2

Content: regulatory links found by sentence-based text mining and checked by hand

Activated targets (1):
- TNFSF4 (TNF superfamily member 4): PMID 21239696

Repressed targets (3):
- IL10 (interleukin 10): PMID 19011628
- IL17A (interleukin 17A): PMID 21239696
- TNF (tumor necrosis factor): PMID 21239696

Targets, direction not stated (1):
- MYC (MYC proto-oncogene, bHLH transcription factor): PMID 20493879
